RFS1 (SGD:S000000256)
Organism: Saccharomyces cerevisiae S288C
Type: Gene Ontology causal activity model

Annotated activities:
- RFS1 has no recorded molecular function [no data found: GO_REF:0000015]
- RFS1 (located in eisosome) acts causally upstream of or within positive regulation of ferroptosis [mutant phenotype: PMID 38096056]
Other statements:
- RFS1 (located in cytoplasm) [high throughput direct assay: PMID 14562095]